Indole-3-carbaldehyde (cpd05401) in ModelSEED biochemistry

formula C9H7NO, charge 0, mass 145.0; SMILES O=Cc1c[nH]c2ccccc12; InChIKey OLNJUISKUQQNIM-UHFFFAOYSA-N

Synonyms: 1H-indole-3-carbaldehyde; 1H-Indole-3-carboxaldehyde; 3-Formylindole; 3-Indolealdehyde; 3-Indolecarbaldehyde; 3-Indolecarboxaldehyde; I3CHO; Indole-3-aldehyde

KEGG C08493; MetaCyc INDOLE-3-CARBOXALDEHYDE; ChEBI 28238

Formed in:
- UNKNOWN <=> Indole-3-carbaldehyde (rxn26516, EC 1.14.14.-)
- indole-3-carbinol => 2 H+ + Indole-3-carbaldehyde (rxn27079)
- Acceptor + indole-3-carbinol <=> Indole-3-carbaldehyde + Donor-H2 (rxn46043)
Consumed in:
- Indole-3-carbaldehyde => Indole-3-carboxylate (rxn22528)
- L-Cysteine + Indole-3-carbaldehyde <=> indole-S-cysteine-adduct (rxn26500)
- H2O + O2 + Indole-3-carbaldehyde => H2O2 + H+ + Indole-3-carboxylate (rxn54588)